Runx2: innate immunity interactions
Curated in InnateDB. Organism: Mus musculus.

- Runx2 physically associates with Fgf18 gene (physical association; Fgf18 DNA). chromatin immunoprecipitation assay, osteoblast, PMID 24764292
- Runx2 physically associates with Spp1 gene (physical association; Spp1 DNA). chromatin immunoprecipitation assay, osteoblast, PMID 24764292